Relations of Homo sapiens FAAH in HumanCyc, through Pathway Commons
These relations were computed from reaction records, so a cited paper may support only one of the underlying steps.

FAAH catalyses a step that follows the step catalysed by ENPP2 [PMID 9122178, 9822713, 14998370]; GDE1 [PMID 9122178, 9822713, 10760272]; NAPEPLD [PMID 9122178, 9822713, 16527816].
FAAH catalyses a step that precedes the step catalysed by ACSBG1 [PMID 9122178, 9822713]; ACSBG2 [PMID 9122178, 9822713]; ACSL1 [PMID 9122178, 9822713, 10548543]; ACSM3 [PMID 9122178, 9822713]; ACSM4 [PMID 9122178, 9822713]; ACSM5 [PMID 9122178, 9822713]; ACSM6 [PMID 9122178, 9822713]; ALOX12 [PMID 2217179, 2318885, 2377602, 8334154, 9122178, 9822713 and 7 more]; ALOX12B [PMID 9122178, 9618483, 9822713, 17015445, 19926788]; ALOX15B [PMID 1662607, 8334154, 9122178, 9822713, 11839751, 17015445 and 3 more]; ALOX5 [PMID 3006030, 3118366, 3164719, 9122178, 9822713, 17015445 and 1 more]; CHKB [PMID 9122178, 9822713, 11044454, 17015445, 19915674, 19926788]; CPS1 [PMID 6249820, 7248316, 9122178, 9822713]; CYP2C9 [PMID 7625847, 8631948, 9122178, 9822713, 9866708, 10729206 and 3 more]; CYP2D6 [PMID 9122178, 9822713, 19965576]; CYP2J2 [PMID 7625847, 8631948, 9122178, 9822713, 9866708, 10681399 and 3 more]; CYP4F2 [PMID 9122178, 9822713, 10660572]; CYP4F3 [PMID 9122178, 9822713, 18577768]; ETNK1 [PMID 9122178, 9822713, 11044454, 17015445, 19915674, 19926788]; ETNK2 [PMID 9122178, 9822713, 11044454, 17015445, 19915674, 19926788]; GLUL [PMID 8551033, 9122178, 9359847, 9822713]; GMPR [PMID 9122178, 9822713]; GMPR2 [PMID 9122178, 9822713]; GNPDA1 [PMID 9122178, 9822713]; GNPDA2 [PMID 9122178, 9822713].
FAAH catalyses a step that precedes the step catalysed by PTDSS2 [PMID 9122178, 9822713, 19014349]; PTGS1 [PMID 1907252, 9122178, 9822713]; PTGS2 [PMID 7568157, 9122178, 9822713, 16373578, 17015445, 19926788]; SLC27A2 [PMID 9122178, 9822713, 10198260].
FAAH controls consumption of N-(octadecanoyl)ethanolamine [PMID 9122178, 9822713]; linoleoyl ethanolamide [PMID 9122178, 9822713]; oleamide [PMID 9122178, 9822713]; oleoyl ethanolamide [PMID 9122178, 9822713]; palmitoyl ethanolamide [PMID 9122178, 9822713].
FAAH controls production of ammonium [PMID 9122178, 9822713]; hexadecanoate [PMID 9122178, 9822713]; linoleate [PMID 9122178, 9822713]; octadecanoate [PMID 9122178, 9822713]; oleate [PMID 9122178, 9822713].